Candidate Homo sapiens genes, from OCR of the figure and alias matching: IL6, STAT3, LCN2, ORAI1, EPO, FGF23, LPA, MTOR, FOXO1, IGF1

Caption: Downstream molecular targets are listed below each pathway. Arrows depict the effect of different pathways on FGF23 and dashed arrows show the feedback effect of FGF23. AKI, acute kidney injury; CKD, chronic kidney disease; IL-1, interleukin 1; HIF, hypoxia inducible factor; IL-6, interleukin 6; STAT3, signal transducer and activator of transcription 3; ERRg, estrogen-related receptor g; TNFa, tumor necrosis factor a; TGFβ, transforming factor β; NFκB, nuclear factor κ-light-chain-enhancer of activated B cells; Orai1, calcium release-activated calcium channel protein 1; SOCE, store-operated calcium entry; LCN2, lipocalin 2; cAMP, cyclic adenosine monophosphate; G-CSF, granulocyte colony-stimulating factor; EPO, erythropoietin; G-3-P, glycerol-3-phosphate; LPA, lysophosphatidic acid; XLaS, extra-large G-protein subunit a; PKC, protein kinase C; AMPK, AMP-activated protein kinase; mTOR, mechanistic target of rapamycin kinase; IGF-1, insulin-like growth factor 1; FOXO1, forkhead box protein O1; Phos, phosphate.
Paper: Regulation of FGF23: Beyond Bone. Petra Simic, et al. Curr Osteoporos Rep. ;19(6):563-573. PMC8958553, F1
Pathway figure: AKI and CKD affect FGF23 via inflammatory, iron deficiency, anemia, and metabolic related pathways
